[Protein]-(3S)-3-hydroxy-L-histidine
KEGG compound C22519

Properties
  Formula: C7H8N4O3R2

Reactions
  Protein histidine + 2-Oxoglutarate + Oxygen <=> [Protein]-(3S)-3-hydroxy-L-histidine + Succinate + CO2 (R13015, EC 1.14.11.79)

Comment
  Generic compound in reaction hierarchy

Cross-references
  PubChem: 497619878
